Caption: Forest plots of altered metabolites identified in meta-analysis (A) Forest plot of 19 metabolomic studies using AUC values and computed standard error. Heterogeneity (I2) was assessed for fixed and random effects (B) Forest plot of lipid metabolites retrieved from 11 studies (C) Forest plot of carbohydrate metabolites retrieved from 6 studies (D) Forest plot of amino acid metabolites retrieved from 13 studies. Metabolic pathway analysis using metaboAnalyst identified (E) Enriched glycerophospholipid pathway for circulatory metabolites detected in healthy control and PDAC. Metabolites marked in red are altered in PDAC patients as compared to healthy controls (F) metaboAnalyst analysis identified enriched arginine and glutamate metabolism for circulatory metabolites detected in PDAC as compared to healthy controls/chronic pancreatitis. Metabolites are marked in red and their fold changes are in blue color (G) metaboAnalyst analysis identified enriched sphingomyelin pathway and TCA cycle for circulatory metabolites detected in PDAC and CP patients. Metabolites are marked in red and their fold changes are in blue color
Paper: Correction: Integration of metabolites from meta-analysis with transcriptome reveals enhanced SPHK1 in PDAC with a background of pancreatitis. Vijayasarathy Ketavarapu, et al. BMC Cancer. 2022;22:825. PMC9335960, F2
Pathway figure: Correction: Integration of metabolites from meta-analysis with transcriptome reveals enhanced SPHK1 in PDAC with a background of pancreatitis
